# Methylation: reactions of human microbiome metabolites

Source: MiMeDB, the Microbial Metabolites Database

## Reactions (main precursor => main product)
S-Adenosylmethionine => S-Adenosylhomocysteine; enzyme: Phosphatidyl-N-methylethanolamine N-methyltransferase; found in 1 microbe; source PathBank
S-Adenosylmethionine => S-Adenosylhomocysteine; enzyme: Phosphatidylethanolamine N-methyltransferase; found in 1 microbe; source PathBank
S-Adenosylmethionine => S-Adenosylhomocysteine; enzyme: Phosphatidylethanolamine N-methyltransferase; found in 1 microbe, among them Saccharomyces cerevisiae; source PathBank